A pathway curated in 3 organisms.

Members:
- Alpha-(1,3)-fucosyltransferase FucT (EC 2.4.1.152), 1 protein: a beta-D-galactosyl-(1->4)-N-acetyl-beta-D-glucosaminyl derivative + GDP-beta-L-fucose = a beta-D-galactosyl-(1->4)-[alpha-L-fucosyl-(1->3)]-N-acetyl-beta-D-glucosaminyl derivative + GDP + H(+)
- Phosphoheptose isomerase (EC 5.3.1.28), 1 protein: 2 D-sedoheptulose 7-phosphate = D-glycero-alpha-D-manno-heptose 7-phosphate + D-glycero-beta-D-manno-heptose 7-phosphate
- D-glycero-alpha-D-manno-heptose 7-phosphate kinase (EC 2.7.1.168), 1 protein: D-glycero-alpha-D-manno-heptose 7-phosphate + ATP = D-glycero-alpha-D-manno-heptose 1,7-bisphosphate + ADP + H(+)
- D-rhamnosyltransferase WbpZ (EC 2.4.1.-, 2.4.1.348), 1 protein: GDP-alpha-D-rhamnose + N-acetyl-alpha-D-glucosaminyl-di-trans,octa-cis-undecaprenyl diphosphate = alpha-D-rhamnosyl-(1->3)-N-acetyl-alpha-D-glucosaminyl-1-diphospho-di-trans,octa-cis-undecaprenol + GDP + H(+); GDP-alpha-D-rhamnose + N-acetyl-alpha-D-galactosaminyl-di-trans,octa-cis-undecaprenyl diphosphate = alpha-D-rhamnosyl-(1->3)-N-acetyl-alpha-D-galactosaminyl-1-diphospho-di-trans,octa-cis-undecaprenol + GDP + H(+); N-acetyl-alpha-D-glucosaminyl-di-trans,octa-cis-undecaprenyl diphosphate + GDP-alpha-D-mannose = alpha-D-mannosyl-(1->3)-N-acetyl-alpha-D-glucosaminyl-di-trans,octa-cis-undecaprenyl diphosphate + GDP + H(+); N-acetyl-alpha-D-galactosaminyl-di-trans,octa-cis-undecaprenyl diphosphate + GDP-alpha-D-mannose = alpha-D-mannosyl-(1->3)-N-acetyl-alpha-D-galctosaminyl-1-diphospho-di-trans,octa-cis-undecaprenol + GDP + H(+)

Pathway: LPS oligosaccharide biosynthesis (lipopolysaccharide biosynthesis).
